Evolutionary strategies for the regeneration of visual opsins
Retinoid dynamics in vision: from visual cycle biology to retina disease treatments. Jaclyn Swigris, et al. Pharmacol Ther. 2025 Sep;273(NA). PMC12352486, F1

A. Visual pigments of invertebrates exist in two stable forms: a dark state and a light-activated state. When exposed to light, these pigments undergo a transition involving the isomerization of the visual chromophore from the 11-cis to the all-trans configuration. The photoproduct can then revert to the original dark state through subsequent absorption of a photon of light. B. In the squid eye, a bistable visual opsin operates alongside another bistable opsin called retinochrome. Retinochrome catalyzes the light-dependent conversion of atRAL back to the 11-cis configuration but does not play a role in phototransduction. Additionally, the retinal-binding protein RALBP acts as a carrier, transporting retinoids and supporting the regeneration of the visual pigment. C. Two distinct mechanisms for visual chromophore regeneration in vertebrates. Light-driven re-isomerization is catalyzed by RGR, a protein phylogenetically related to the retinochrome found in squid. The alternative mechanism is unique to vertebrates and involves an enzymatic, light-independent pathway. This process is carried out by a series of specialized enzymes, which operate in RPE cells. Visual opsins in the ground state are shown in red, in contrast to their light-activated forms, which are shown in yellow. Non-visual opsins (retinochrome and RGR) are depicted in green and purple to distinguish their 11cRAL- and atRAL-bound states, respectively. Different colors of the light symbol represent various wavelengths of light that contribute to retinoid isomerization processes. Created in BioRender (https://BioRender.com/f3x90bj)

Text mining of the figure suggests these Homo sapiens genes: RGR, RPE65, RDH5, LRAT
